Cell cycle
Signed signalling graph, receptors to effectors. Organism: Homo sapiens.

- ATM (any of ATM, ATR) activates (+) CHEK1; TP53
- CHEK1 (any of CHEK1, CHEK2) activates (+) TP53
- CHEK1 (any of CHEK1, CHEK2) inhibits (-) YWHAQ CDC25B; CDC25A
- CDC25A activates (+) CDKN1B CDK4 CCND1; CDK1 CCNA2; CDK2 CCNA2; CDK2 CCNE1
- DBF4 CDC7 activates (+) ORC3 ORC5 ORC4 ORC2 ORC1 ORC6 MCM7 MCM6 MCM5 MCM4 MCM3 MCM2; CDC45 MCM7 MCM6 MCM5 MCM4 MCM3 MCM2
- CDC45 MCM7 MCM6 MCM5 MCM4 MCM3 MCM2 activates (+) DNA replication
- ORC3 ORC5 ORC4 ORC2 ORC1 ORC6 MCM7 MCM6 MCM5 MCM4 MCM3 MCM2 activates (+) DNA replication
- SKP2 SKP1 (any of SKP2, SKP1, CUL1, RBX1) inhibits (-) CDKN1A; CDKN1B CDK4 CCND1
- WEE2 (any of WEE2, WEE1) inhibits (-) CDK1 CCNB3; CDK1 CCNA2
- CDK7 CCNH activates (+) CDK1 CCNA2; CDK2 CCNE1
- CDKN2A inhibits (-) MDM2
- MDM2 inhibits (-) RB1; TP53
- RB1 activates (+) Cell cycle
- CDC14B (any of CDC14B, CDC14A) activates (+) FZR1 ANAPC10
- PRKDC activates (+) TP53
- CREBBP (any of CREBBP, EP300) activates (+) TP53
- TP53 activates (+) SFN; CDKN1A; GADD45G
- GADD45G (any of GADD45G, GADD45A, GADD45B) activates (+) PCNA
- GADD45G (any of GADD45G, GADD45A, GADD45B) inhibits (-) CDK1 CCNB3
- PCNA inhibits (-) CDKN1B CDK4 CCND1
- SFN inhibits (-) CDK1 CCNB3
- SKP2 SKP1 (any of SKP2, SKP1, CUL1, RBX1) inhibits (-) CDK2 CCNE1
- TGFB1 (any of TGFB1, TGFB2, TGFB3) activates (+) SMAD4 SMAD2
- SMAD4 SMAD2 (any of SMAD4, SMAD2, SMAD3) activates (+) CDKN1A; CDKN2B
- SMAD4 SMAD2 (any of SMAD4, SMAD2, SMAD3) inhibits (-) MYC
- CDKN1A inhibits (-) CDKN1B CDK4 CCND1; CDK2 CCNA2; CDK2 CCNE1
- GSK3B inhibits (-) CDKN1B CDK4 CCND1
- TTK activates (+) MAD1L1
- MAD1L1 activates (+) BUB1 BUB1B MAD2L2 BUB3
- BUB1 BUB1B MAD2L2 BUB3 (any of BUB1, BUB1B, MAD2L2, MAD2L1, BUB3) inhibits (-) ANAPC10 CDC20
- ANAPC10 CDC20 (any of ANAPC10, CDC26, ANAPC13, ANAPC2, ANAPC4, ANAPC5, ANAPC7, ANAPC11, ANAPC1, CDC23, CDC16, CDC27, CDC20) activates (+) FZR1 ANAPC10
- ANAPC10 CDC20 (any of ANAPC10, CDC26, ANAPC13, ANAPC2, ANAPC4, ANAPC5, ANAPC7, ANAPC11, ANAPC1, CDC23, CDC16, CDC27, CDC20) inhibits (-) PTTG2
- PTTG2 (any of PTTG2, PTTG1) inhibits (-) ESPL1
- ESPL1 inhibits (-) SMC1B SMC3 STAG1 RAD21
- SMC1B SMC3 STAG1 RAD21 (any of SMC1B, SMC1A, SMC3, STAG1, STAG2, RAD21) activates (+) Cell cycle
- FZR1 ANAPC10 (any of FZR1, ANAPC10, CDC26, ANAPC13, ANAPC2, ANAPC4, ANAPC5, ANAPC7, ANAPC11, ANAPC1, CDC23, CDC16, CDC27) inhibits (-) CDK1 CCNB3
- CDKN2C inhibits (-) CDKN1B CDK4 CCND1
- CDKN2D inhibits (-) CDKN1B CDK4 CCND1
- CDKN2A inhibits (-) CDKN1B CDK4 CCND1
- RBL1 E2F4 TFDP1 (any of RBL1, E2F4, E2F5, TFDP1, TFDP2) inhibits (-) MYC
- MYC inhibits (-) ZBTB17
- ZBTB17 activates (+) CDKN2B
- CDKN2B inhibits (-) CDKN1B CDK4 CCND1
- CDKN1B CDK4 CCND1 (any of CDKN1B, CDKN1C, CDK4, CDK6, CCND1, CCND2, CCND3) inhibits (-) CDK2 CCNA2; ABL1 RB1; HDAC1 RB1; RBL1
- RBL1 (any of RBL1, RBL2) activates (+) TFDP1 E2F4
- TFDP1 E2F4 (any of TFDP1, TFDP2, E2F4, E2F5) activates (+) Cell cycle / Cilium biogenesis/degradation
- CDK2 CCNA2 (any of CDK2, CCNA2, CCNA1) inhibits (-) CDC6 ORC3 ORC5 ORC4 ORC2 ORC1 ORC6; ABL1 RB1; TFDP1 E2F1; HDAC1 RB1
- CDC6 ORC3 ORC5 ORC4 ORC2 ORC1 ORC6 activates (+) DNA replication
- CDK2 CCNE1 (any of CDK2, CCNE1, CCNE2) inhibits (-) CDKN1B CDK4 CCND1; ABL1 RB1; HDAC1 RB1
- HDAC1 RB1 (any of HDAC1, HDAC2, RB1) activates (+) TFDP1 E2F1
- ABL1 RB1 activates (+) TFDP1 E2F1
- TFDP1 E2F1 (any of TFDP1, TFDP2, E2F1, E2F2, E2F3) activates (+) CDK2 CCNE1
- PLK1 activates (+) YWHAQ CDC25B
- PLK1 inhibits (-) PKMYT1
- PKMYT1 inhibits (-) CDK1 CCNB3; CDK1 CCNA2
- CDK1 CCNA2 (any of CDK1, CCNA2, CCNA1) activates (+) RB1
- YWHAQ CDC25B (any of YWHAQ, YWHAB, YWHAE, YWHAG, YWHAH, YWHAZ, CDC25B, CDC25C) activates (+) CDK1 CCNB3
- CDK1 CCNB3 (any of CDK1, CCNB3, CCNB1, CCNB2) activates (+) PLK1

Genes (124): ABL1, ANAPC1, ANAPC10, ANAPC11, ANAPC13, ANAPC2, ANAPC4, ANAPC5, ANAPC7, ATM, ATR, BUB1, BUB1B, BUB3, CCNA1, CCNA2, CCNB1, CCNB2, CCNB3, CCND1, CCND2, CCND3, CCNE1, CCNE2, CCNH, CDC14A, CDC14B, CDC16, CDC20, CDC23, CDC25A, CDC25B, CDC25C, CDC26, CDC27, CDC45, CDC6, CDC7, CDK1, CDK2, CDK4, CDK6, CDK7, CDKN1A, CDKN1B, CDKN1C, CDKN2A, CDKN2B, CDKN2C, CDKN2D, CHEK1, CHEK2, CREBBP, CUL1, DBF4, E2F1, E2F2, E2F3, E2F4, E2F5, EP300, ESPL1, FZR1, GADD45A, GADD45B, GADD45G, GSK3B, HDAC1, HDAC2, MAD1L1, MAD2L1, MAD2L2, MCM2, MCM3, MCM4, MCM5, MCM6, MCM7, MDM2, MYC, ORC1, ORC2, ORC3, ORC4, ORC5, ORC6, PCNA, PKMYT1, PLK1, PRKDC, PTTG1, PTTG2, RAD21, RB1, RBL1, RBL2, RBX1, SFN, SKP1, SKP2, SMAD2, SMAD3, SMAD4, SMC1A, SMC1B, SMC3, STAG1, STAG2, TFDP1, TFDP2, TGFB1, TGFB2, TGFB3, TP53, TTK, WEE1, WEE2, YWHAB, YWHAE, YWHAG, YWHAH, YWHAQ, YWHAZ, ZBTB17